# nitrite:acceptor oxidoreductase
KEGG reaction R00798

Equation:
Nitrite + Acceptor + H2O <=> Nitrate + Reduced acceptor

Compounds:
- H2O (C00001, H2O)
- Acceptor (C00028)
- Reduced acceptor (C00030)
- Nitrite (C00088, HNO2)
- Nitrate (C00244, HNO3)

Substrate-product pairs:
- Nitrite / Nitrate (RC02812)

Pathways:
- Nitrogen metabolism (map00910)
- Metabolic pathways (map01100)
- Microbial metabolism in diverse environments (map01120)
- Nitrogen cycle (map01310)

Modules:
- Denitrification, nitrate => nitrogen (M00529)
- Dissimilatory nitrate reduction, nitrate => ammonia (M00530)
- Assimilatory nitrate reduction, nitrate => ammonia (M00531)
- Complete nitrification, comammox, ammonia => nitrite => nitrate (M00804)

Enzymes:
- (EC 1.7.99.-)

Orthologs:
- assimilatory nitrate reductase electron transfer subunit (nasB, K00360)
- nitrate reductase / nitrite oxidoreductase, alpha subunit (narG, narZ, K00370): E. coli narG, narZ
- nitrate reductase / nitrite oxidoreductase, beta subunit (narH, narY, K00371): E. coli narH, narY
- assimilatory nitrate reductase catalytic subunit (nasC, nasA, K00372)
- nitrate reductase gamma subunit (narI, narV, K00374): E. coli narI, narV
- nitrate reductase (cytochrome) (napA, K02567): E. coli napA
- nitrate reductase (cytochrome), electron transfer subunit (napB, K02568): E. coli napB

Cross-references:
- RHEA: 21071
